Zfp423 (MGI:MGI:1891217)
GO-CAM causal activity model. Organism: Mus musculus.

Annotated activities:
- Zfp423 acts causally upstream of or within smoothened signaling pathway (part of regulation of cerebellar granule cell precursor proliferation) [RNAi: PMID 27727273]
- Zfp423 acts causally upstream of or within protein localization to cilium (input Ift88) [mutant phenotype, sequence orthology: PMID 27727273]
- Zfp423 acts causally upstream of or within protein localization to cilium (input Smo) [sequence orthology: PMID 27727273]
- Zfp423 acts causally upstream of or within cilium assembly [mutant phenotype: PMID 27727273]
- Zfp423 acts causally upstream of or within cerebellar granule cell precursor proliferation [RNAi: PMID 27727273]
- Zfp423 acts causally upstream of or within negative regulation of DNA-templated transcription (occurs in cerebellar granule cell precursor; input Tulp3) [sequence orthology: PMID 27727273]
- Zfp423 has sequence-specific DNA binding; occurs in cerebellar granule cell precursor [mutant phenotype: PMID 27727273]
Other statements:
- Zfp423 (located in nucleus (part of cerebellar granule cell precursor)) [direct assay: PMID 27727273]
- Zfp423 (located in nucleus) [sequence orthology: PMID 12393497]